Subunit: GNE
Organism: Homo sapiens

Complexes listed under this subunit:
- GNE x3 [PDB; PDB:4zht, PDB:3eo3]